1-24:0-2-18:1-phosphatidylserine (cpd25245) in ModelSEED biochemistry

formula C48H91NO10P, charge -1, mass 873.0; SMILES CCCCCCCC/C=C\CCCCCCCC(=O)O[C@H](COC(=O)CCCCCCCCCCCCCCCCCCCCCCC)COP(=O)([O-])OC[C@H]([NH3+])C(=O)[O-]; InChIKey GXJDSBDSGLNXDP-PWKMXXSKSA-M

Synonyms: 1-tetracosanoyl-2-(9Z-octadecenoyl)-sn-glycero-3-phosphoserine; 24:0-18:1-PS; phosphatidyl-L-serine (1-24:0-2-18:1)

MetaCyc CPD-8408

Formed in:
- H2O [inside] + ATP [inside] + 1-24:0-2-18:1-phosphatidylserine [inside] => ADP [inside] + Phosphate [inside] + H+ [inside] + 1-24:0-2-18:1-phosphatidylserine [outside] (rxn18336, EC 3.6.3.1)